OR2F2 (olfactory receptor, family 2, subfamily F, member 2)
Signalling relations curated in SPIKE. Organism: Homo sapiens.

- Member of: Olfactory receptors-F2 (family)